EC 6.3.5.4: asparagine synthase (glutamine-hydrolysing) (BRENDA) (part 2 of 5)
Reaction: ATP + L-aspartate + L-glutamine + H2O = AMP + diphosphate + L-asparagine + L-glutamate

Dembinski, E.; Wisniewska, I.; Raczynska-Bojanowska, K. The efficiency of protein synthesis in maize depends on the light regulation of the activities of the enzymes of nitrogen metabolism (1996), J. Plant Physiol., 149, 466-468.
Organisms: Zea mays
Substrates and products: ATP + L-Asp + L-Gln -> AMP + diphosphate + Asn + Glu
KM: regulation: coregulation by light of the activities of three crucial enzymes of NH4+ assimilation and transport
Source tissue: seedling

Pike, D.C.; Beevers, L. Kinetic studies on asparagine synthetase from mung beans (Vigna radiata (L) Wilczek) with a phosphonate analogue of the proposed reaction intermediate (1982), Biochim. Biophys. Acta, 708, 203-209.
Organisms: Vigna radiata
Substrates and products: ATP + L-Asp + L-Gln -> AMP + diphosphate + Asn + Glu
Inhibitors (-): Adenosine-5'-methylphosphonate; Albizzine; L-2-amino-4-oxo-5-(5'-adenosyl)phosphonopentanoic acid (noncompetitive with respect to Gln and uncompetitive with respect to both ATP and Asp); L-2-Amino-4-oxo-5-methylphosphonopentanoic acid; L-methionine sulfoxide; Methyl gamma-Gln; O-acetylserine; S-Carbamoylcysteine

Markin, R.S.; Luehr, C.A.; Schuster, S.M. Kinetic mechanism of beef pancreatic L-asparagine-synthetase (1981), Biochemistry, 20, 7226-7232.
Organisms: Bos taurus
Natural substrates and products: comprehensive mechanism has been proposed through which either Gln or NH3 can provide nitrogen for Asn production from Asp
Substrates and products: ATP + L-Asp + L-Gln -> AMP + diphosphate + Asn + Glu
Source tissue: pancreas

Ramos, F.; Wiame, J.M. Synthesis and activation of asparagine in asparagine auxotrophs of Saccharomyces cerevisiae (1979), Eur. J. Biochem., 94, 409-417.
Organisms: Saccharomyces cerevisiae
Protein: wild-type and auxotroph mutants
Substrates and products: ATP + L-Asp + L-Gln -> AMP + diphosphate + Asn + Glu; ATP + L-Asp + NH3 -> AMP + diphosphate + Asn
KM: 0.57 mM for Gln; 20 mM for NH4+

Lea, P.J.; Fowden, L. The purification and properties of glutamine-dependent asparagine synthetase isolated from Lupinus luteus (1975), Proc. R. Soc. Lond. B Biol. Sci., 192, 13-26.
Organisms: Lupinus albus
Substrates and products: ATP + L-Asp + L-Gln -> AMP + diphosphate + Asn + Glu; ATP + L-Asp + NH3 -> AMP + diphosphate + Asn (30% of the activity relative to Gln)
Metals and ions: Co2+ (can partially replace Mg2+ in activation); Mg2+ (Km: 1.1 mM); Mn2+ (can partially substitute for Mg2+); Ni2+ (can partially replace Mg2+ in activation)
Inhibitors (-): 2-Amino-2-carboxy-L-ethanesulfonamide; 2-Hydroxyethyl-L-Gln; 2-oxoglutarate (in presence of aminoxyacetate, 50% inhibition at 5 mM); 5-Bromo-4-oxo-L-norvaline; 5-Chloro-4-oxo-L-norvaline; Albizzine; AMP (2.5 mM, 50% inhibition); Asn; ATP (strong inhibition above 5 mM); azaserine; beta-Methyl-DL-Asn; Ca2+; Cu2+; diphosphate (5 mM, 45% inhibition); DL-homo-Gln; erythro-beta-Hydroxy-L-Asn; erythro-beta-hydroxy-L-Asp; erythro-beta-Methyl-L-Asp; gamma-Methylene-L-Gln; Gln (D-Gln, weak); Glu (150 mM, 50% inhibition); L-Glutamate diamide; L-Glutamate-gamma-ethyl ester; L-glutamate-gamma-methyl ester; L-methionine-S-sulfoximine; Li+; meso-Diaminosuccinamate; N-acetyl-L-Gln; N-alpha-Methyl-L-Asn; N-Carbobenzoxy-DL-Gln; N-ethyl-L-Asn; N-Methyl-L-Asn; S-Carbamoylcysteine; Sn2+; Sr2+; threo-beta-Hydroxy-L-Asn; threo-beta-methyl-L-Asp; Zn2+
Ki: 2.5 mM for AMP; 150 mM for Glu
KM: 0.04 mM for L-Gln; 0.15 mM for ATP; 0.8 mM for L-Asp; 2.1 mM for NH4+
Specific activity: 0.193 µmol/min/mg
Localisation: cytosol
Source tissue: cotyledon
pH optimum: 7.9-8.3
Stability: glycerol and 2-mercaptoethanol are essential for enzyme stability during purification at 4°C

Huang, Y.Z.; Knox, W.E. Glutamine-dependent asparagine synthetase in fetal, adult and neoplastic rat tissues (1975), Enzyme, 19, 314-328.
Organisms: Rattus norvegicus
Substrates and products: ATP + L-Asp + L-Gln -> AMP + diphosphate + Asn + Glu; ATP + L-Asp + NH3 -> AMP + diphosphate + Asn (85% of the activity relative to Gln); ATP-diphosphate exchange reaction
Metals and ions: Mg2+ (divalent metal ion required, Mg2+ more effective than Mn2+); Mn2+ (10% of the activity relative to Mg2+)
Inhibitors (-): enzyme from fetal liver extracts is significantly inhibited when combined with adult liver or tumor extracts
KM: 0.31 mM for L-Asp
Source tissue: brain (low); breast cancer cell line (carcinoma); kidney; liver (high activity in fetal liver and low activity in adult liver); LLC-WRC 256 cell; lung; McA-RH7777 cell; ovary; pancreas (adult pancreas is the most active tissue found); small intestine (low); spleen (low); testis
pH optimum: 7.5-8
pH range: 6.5-8.5 (minor variation of activity in this pH range)

Rognes, S.E. Glutamine-dependent asparagine synthetase from Lupinus luteus (1975), Phytochemistry, 14, 1975-1982.
Organisms: Lupinus luteus
Substrates and products: ATP + L-Asp + L-Gln -> AMP + diphosphate + Asn + Glu; ATP-diphosphate exchange reaction
Metals and ions: Mg2+ (Mg2+ cannot be replaced by Zn2+, Fe2+, Co2+, Ba2+ or Ca2+)
Inhibitors (-): Ca2+
KM: 0.14 mM for ATP (MgATP2-); 0.16 mM for Gln; 1.3 mM for Asp
Source tissue: cotyledon
Subunits: dimerization of the 160000 MW enzyme is induced by MgCl2 and ATP
Molecular weight: 160000 Da (substrate-free enzyme, gel filtration); 320000 Da (in presence of MgCl2 and ATP association to a dimer, gel filtration)
pH optimum: 7.6
pH range: 6.9-8.3 (80% of maximal activity at pH 6.9 and 8.3)
Thermal stability: 37 °C (half-life: 90 s); 56 °C (half-life: 30 s)
Stability: enzyme requires protection by high levels of thiols, glycerol and substrates also stabilize
Storage: -25°C, 60% loss of activity after 3 months

Milman, H.A.; Cooney, D.A. The distribution of L-asparagine synthetase in the principal organs of several mammalian and avian species (1974), Biochem. J., 142, 27-35.
Organisms: Bos taurus, Canis lupus familiaris, Cavia porcellus, Felis catus, Gallus gallus, Homo sapiens, Lupinus albus, Meleagris gallopavo, Mus musculus, Oryctolagus cuniculus, Ovis aries, Platyrrhini, Sus scrofa
Protein: ox [Bos taurus]
Substrates and products: ATP + L-Asp + L-Gln -> AMP + diphosphate + Asn + Glu [Gallus gallus, Meleagris gallopavo, Cavia porcellus, Mus musculus, Homo sapiens, Sus scrofa, Bos taurus, Oryctolagus cuniculus, Ovis aries, Canis lupus familiaris, Felis catus, Lupinus albus, Platyrrhini]
Source tissue: brain [Gallus gallus, Meleagris gallopavo, Cavia porcellus, Mus musculus, Sus scrofa, Bos taurus, Oryctolagus cuniculus, Ovis aries, Canis lupus familiaris, Felis catus, Platyrrhini]; kidney [Gallus gallus, Cavia porcellus, Mus musculus, Sus scrofa, Bos taurus, Oryctolagus cuniculus, Ovis aries, Canis lupus familiaris, Felis catus, Platyrrhini]; liver [Gallus gallus, Meleagris gallopavo, Cavia porcellus, Mus musculus, Homo sapiens, Sus scrofa, Bos taurus, Oryctolagus cuniculus, Ovis aries, Canis lupus familiaris, Felis catus, Platyrrhini]; lung [Gallus gallus, Cavia porcellus, Mus musculus, Homo sapiens, Sus scrofa, Bos taurus, Oryctolagus cuniculus, Ovis aries, Canis lupus familiaris, Felis catus, Platyrrhini]; ovary [Gallus gallus, Cavia porcellus, Sus scrofa, Bos taurus, Oryctolagus cuniculus, Ovis aries, Canis lupus familiaris, Felis catus, Platyrrhini]; pancreas [Gallus gallus, Meleagris gallopavo, Cavia porcellus, Mus musculus, Homo sapiens, Sus scrofa, Bos taurus, Oryctolagus cuniculus, Ovis aries, Canis lupus familiaris, Felis catus, Platyrrhini]; spleen [Gallus gallus, Cavia porcellus, Mus musculus, Sus scrofa, Bos taurus, Oryctolagus cuniculus, Ovis aries, Canis lupus familiaris, Felis catus, Platyrrhini]; testis [Cavia porcellus, Mus musculus, Sus scrofa, Oryctolagus cuniculus, Ovis aries, Canis lupus familiaris, Felis catus, Platyrrhini]

Horowitz, B.; Meister, A. Glutamine-dependent asparagine synthetase from leukemia cells. Chloride dependence mechanism of action and inhibition (1972), J. Biol. Chem., 247, 6708-6719.
Organisms: Mus musculus
Substrates and products: ATP + L-Asp + L-Gln -> AMP + diphosphate + Asn + Glu; ATP + L-Asp + NH3 -> AMP + diphosphate + Asn; enzyme has inherent glutaminase activity
Metals and ions: Br- (can partially replace Cl- in activation); Cl- (required for glutaminase and glutamine-dependent synthetase activity, not for the NH4+-dependent activity); I- (can partially replace Cl- in activation)
Inhibitors (-): 2,3-dicarboxypyridine; 2,4-Dicarboxypyridine; 2,5-Dicarboxypyridine; 2,6-dicarboxypyridine; 2-carboxypyridine; 3,4-Dicarboxypyridine; 3,5-Dicarboxypyridine; 4-Carboxypyridine; Albizzine; alpha,beta-methylene ATP; aminomalonic acid; ammonium maleamate (weak); AMP; Arg; Asn; beta,gamma-methylene ATP; D-Aspartic acid (weak); diphosphate; DL-alpha-Aminotricarballylic acid (weak); Glu; Gly-L-Asn (weak); L-2-Amino-4-oxo-5-chloropentanoic acid; L-2-Amino-4-oxo-5-hydroxypentanoic acid; L-beta-Aspartate ethyl ester; L-Malic acid (weak); N-Benzyloxycarbonyl-L-Asn (weak); N-Benzyloxycarbonyl-L-aspartate (weak); N-Methyl-DL-aspartic acid; Phthalic acid (weak); S-Carbamoylcysteine; S-methyl-L-cysteine; S-methyl-L-cysteine-(RS)-sulfoximine (weak); Trp
KM: 0.2 mM for ATP; 0.9 mM for L-Asp; 1 mM for L-Gln; 9 mM for NH4+
Source tissue: leukemia cell line (Asn-resistant leukemia cells)
pH optimum: 7.6-8.2
pH range: 6.7-8.8 (minor variation of activity in this pH range)

Rognes, S.E. A glutamine-dependent asparagine synthetase from yellow lupine seedlings (1970), FEBS Lett., 10, 62-66.
Organisms: Lupinus luteus
Substrates and products: ATP + L-Asp + L-Gln -> AMP + diphosphate + Asn + Glu
Metals and ions: Mg2+; Mn2+ (3 mM or 10 mM Mn2+ gives 9% and 6% of the activity relative to Mg2+)

Patterson jr., M.K.; Orr, G.R. Asparagine biosynthesis by the Novikoff hepatoma. Isolation, purification, properties, and mechanism studies of the enzyme system (1968), J. Biol. Chem., 243, 376-380.
Organisms: Rattus norvegicus
Substrates and products: ATP + L-Asp + L-Gln -> AMP + diphosphate + Asn + Glu; ATP + L-Asp + NH2OH -> AMP + diphosphate + beta-aspartylhydroxamate; GTP + L-Asp + L-Gln -> GMP + diphosphate + Asn + Glu (5.6% of the activity relative to ATP); the synthesis of Asn in mammalian tissues proceeds through the intermediate beta-aspartyladenylate
Metals and ions: Mg2+ (divalent metal ion required, Mg2+ more effective than Mn2+); Mg2+ (Km: 23.7); Mn2+ (at 2 mM 22.0% of the activity relative to Mg2+)
Inhibitors (-): azaserine
KM: 1.1 mM for L-Gln; 120 mM for NH4+
Source tissue: Novikoff hepatoma cell
pH optimum: 6.6-8

Stewart, C.R. The effect of ammonium, glutamine, methionine sulfoximine and azaserine on asparagine synthesis in soybean leaves (1979), Plant Sci. Lett., 14, 269-373.
Organisms: Glycine max
Substrates and products: ATP + L-Asp + L-Gln -> AMP + diphosphate + Asn + Glu
Inhibitors (-): azaserine
Source tissue: leaf (primary leaves)

Waterhouse, R.N.; Smyth, A.J.; Massonneau, A.; Posser, I.M.; Clarkson, D.T. Molecular cloning and characterization of asparagine synthetase from Lotus japonicus: dynamics of asparagine synthesis in N-sufficient conditions (1996), Plant Mol. Biol., 30, 883-897.
Organisms: Lotus japonicus
Natural substrates and products: the primary site of Asn synthesis is the root and subsequently the leaves receive Asn as the principal N-source for amino acid and protein synthesis
Substrates and products: ATP + L-Asp + L-Gln -> AMP + diphosphate + Asn + Glu
Cloning: two cDNA clones LJAS1 and LJAS2, encoding different asparagine synthetases

Hongo, S.; Chiyo, T.; Takeda, M. Cloning of cDNA for asparagine synthetase from rat Sertoli cell (1996), Biochem. Mol. Biol. Int., 38, 189-196.
Organisms: Rattus norvegicus
Natural substrates and products: importance of asparagine synthetase in cell proliferation
Substrates and products: ATP + L-Asp + L-Gln -> AMP + diphosphate + Asn + Glu
Source tissue: Sertoli cell

Hutson, R.G.; Kilberg, K. Cloning of rat asparagine synthetase and specificity of the amino acid-dependent control of its mRNA content (1994), Biochem. J., 15, 745-750.
Organisms: Rattus norvegicus
Substrates and products: ATP + L-Asp + L-Gln -> AMP + diphosphate + Asn + Glu
Cloning: cloning and specificity of the amino acid-dependent contol of its mRNA content

Davies, K.M.; King, G.A. Isolation and characterization of a cDNA clone for a harvest-induced asparagine synthetase from Asparagus officinalis L. (1993), Plant Physiol., 102, 1337-1340.
Organisms: Asparagus officinalis
Substrates and products: ATP + L-Asp + L-Gln -> AMP + diphosphate + Asn + Glu
Source tissue: spear (tip section)

Shi, L.; Twary, S.N.; Yoshioka, H.; Gregerson, R.G.; Miller, S.S.; Samac, D.A.; Gantt, J.S.; Unkefer, P.J.; Vance, C.P. Nitrogen assimilation in alfalfa: isolation and characterization of an asparagine synthetase gene showing enhanced expression in root nodules and dark-adapted leaves (1997), Plant Cell, 9, 1339-1356.
Organisms: Medicago sativa
Substrates and products: ATP + L-Asp + L-Gln -> AMP + diphosphate + Asn + Glu

Hughes, C.A.; Beards, H.S.; Matthews, B.F. Molecular cloning and expression of two cDNAs encoding asparagine synthetase in soybean (1997), Plant Mol. Biol., 33, 301-311.
Organisms: Glycine max
Protein: isoforms SAS1 and SAS2
Substrates and products: ATP + L-Asp + L-Gln -> AMP + diphosphate + Asn + Glu
Subunits: x * 65608, SDS2, deduced from nucleotide sequence; x * 65182, SDS1, deduced from nucleotide sequence
Molecular weight: 65182 Da (x * 65182, SDS1, deduced from nucleotide sequence); 65608 Da (x * 65608, SDS2, deduced from nucleotide sequence)
Cloning: expression in Escherichia coli

Dang, V.D.; Valens, M.; Bolotin-Fukuhara, M.; Daignan-Fornier, B. Cloning of the ASN1 and ASN2 genes encoding asparagine synthetases in Saccharomyces cerevisiae: differential regulation by the CCAAT-box-binding factor (1996), Mol. Microbiol., 22, 681-692.
Organisms: Saccharomyces cerevisiae
Substrates and products: ATP + L-Asp + L-Gln -> AMP + diphosphate + Asn + Glu
Cloning: two allelic genes ASN1 and ASN2

Richards, N.G.J.; Schuster, S.M. Mechanistic issues in asparagine synthetase catalysis (1998), Adv. Enzymol. Relat. Areas Mol. Biol., 72, 145-198.
Organisms: Escherichia coli
Natural substrates and products: ATP + L-aspartate + L-glutamine -> AMP + diphosphate + L-asparagine + L-glutamate; ATP + L-aspartate + NH3 -> AMP + diphosphate + L-asparagine (asparagine biosynthesis proceeds by initial reaction of aspartate and ATP to yield a beta-aspartyl-AMP intermediate, in the presence of glutamine, ammonia released in the N-terminal active site reacts with beta-aspartyl-AMP to yield asparagine and AMP); L-glutamine -> L-glutamate + NH3
Inhibitors (-): beta-methylaspartate (weak inhibitor); pyrrolidine-2,3-dicarboxylic acid (weak inhibitor)
KM: 0.18 mM for ATP (glutamine dependent asparagine synthetase activity); 0.68 mM for L-aspartate (glutamine dependent asparagine synthetase activity); 0.69 mM for L-glutamine (glutamine dependent asparagine synthetase activity); 1.39 mM for L-glutamine (glutaminase activity in the presence of ATP); 1.9 mM for L-glutamine (glutaminase activity in the absence of ATP)
kcat: 0.8 s-1 for L-glutamine (glutaminase activity in the absence of ATP); 1.01 s-1 for L-glutamine (glutamine dependent asparagine synthetase activity); 1.05 s-1 for L-aspartate (glutamine dependent asparagine synthetase activity); 1.1 s-1 for ATP (glutamine dependent asparagine synthetase activity); 1.38 s-1 for L-glutamine (glutaminase activity in the presence of ATP); 6.08 s-1 for L-glutamine (glutaminase activity in the presence of ATP); 6.08 s-1 for L-glutamine (glutamine dependent asparagine synthetase activity)
Variants: E317A (diminished glutaminase activity); R322Q (60000fold decrease in kcat/KM for ATP-diphsphate exchange); R325A (no asparagine synthetase activity, glutaminase activity is retained); R325K (no asparagine synthetase activity, glutaminase activity is retained)
Names used: AS-B; Asparagine synthetase B

Tesson, A.R.; Soper, T.S.; Ciustea, M.; Richards, N.G.J. Revisiting the steady state kinetic mechanism of glutamine-dependent asparagine synthetase from Escherichia coli (2003), Arch. Biochem. Biophys., 413, 23-31.
Organisms: Escherichia coli
Reaction and mechanism: ATP + L-aspartate + L-glutamine + H2O = AMP + diphosphate + L-asparagine + L-glutamate (mechanism)
Natural substrates and products: ATP + L-aspartate + L-glutamine -> AMP + diphosphate + L-asparagine + L-glutamate (glutamine is the in vivo nitrogen source)
Substrates and products: ATP + L-aspartate + L-glutamine => AMP + diphosphate + L-asparagine + L-glutamate (ATP-dependent, mechanism including an enzyme-ATP-Asp-Gln quarternary complex, AS-B structure, two active sites)
KM: kinetic mechanism, kinetic model; 0.26 mM for ATP; 0.69 mM for L-glutamine (glutamine-dependent synthetase activity); 0.85 mM for L-aspartate; 1.67 mM for L-glutamine (glutaminase activity)
kcat: 1.56 s-1 for L-aspartate; 2.18 s-1 for ATP; 2.73 s-1 for L-glutamine (glutamine-dependent synthetase activity); 2.94 s-1 for ATP; 2.94 s-1 for L-aspartate; 3-6 s-1 for L-glutamine (glutaminase activity); 3-6 s-1 for L-glutamine (glutamine-dependent synthetase activity); 3.38 s-1 for L-glutamine (glutaminase activity)
pH optimum: 8 (assay at)
Temperature optimum: 37 °C (assay at)
Crystal structure: X-ray crystal structure of AS-B complexed with glutamine and AMP

Aslanian, A.M.; Fletcher, B.S.; Kilberg, M.S. Asparagine synthetase expression alone is sufficient to induce l-asparaginase resistance in MOLT-4 human leukaemia cells (2001), Biochem. J., 357, 321-328.
Organisms: Homo sapiens
Natural substrates and products: ATP + L-aspartate + L-glutamine -> AMP + diphosphate + L-asparagine + L-glutamate
Cloning: expression of AS-GFP fusion protein in MOLT-4 cells
Names used: AS; Asparagine synthetase

Boehlein, S.K.; Stewart, J.D.; Walworth, E.S.; Thirumoorthy, R.; Richards, N.G.J.; Schuster, S.M. Kinetic mechanism of Escherichia coli asparagine synthetase B (1998), Biochemistry, 37, 13230-13238.
Organisms: Escherichia coli
Natural substrates and products: ATP + L-aspartate + L-glutamine -> AMP + diphosphate + L-asparagine + L-glutamate; ATP + L-aspartate + NH3 -> AMP + diphosphate + L-asparagine (asparagine biosynthesis proceeds by initial reaction of aspartate and ATP to yield a beta-aspartyl-AMP intermediate, in the presence of glutamine, ammonia released in the N-terminal active site reacts with beta-aspartyl-AMP to yield asparagine and AMP); L-glutamine -> L-glutamate + NH3
Inhibitors (-): AMP-PNP (competitive vs. ATP, noncompetitive vs. aspartate, uncompetitive vs. glutamine); asparagine (noncompetitive vs. ATP and aspartate); beta-methylaspartate (noncompetitive vs. ATP, competitive vs. aspartate, noncompetitive vs. glutamine); diphosphate (noncompetitive vs. ATP); L-glutamic acid gamma-methylester (uncompetitive vs. ATP, competitive vs. glutamine)
Ki: 0.91 mM for AMP-PNP; 6.6 mM for L-glutamic acid gamma-methylester; 18 mM for beta-methylaspartate
Names used: AS-B; Asparagine synthetase B

Larsen, T.M.; Boehlein, S.K.; Schuster, S.M.; Richards, N.G.; Thoden, J.B.; Holden, H.M.; Rayment, I. Three-dimensional structure of Escherichia coli asparagine synthetase B: a short journey from substrate to product (1999), Biochemistry, 38, 16146-16157.
Organisms: Escherichia coli
Protein: asnB (P22106)
Natural substrates and products: ATP + L-aspartate + L-glutamine -> AMP + diphosphate + L-asparagine + L-glutamate; ATP + L-aspartate + NH3 -> AMP + diphosphate + L-asparagine; L-glutamine -> L-glutamate + NH3
Crystal structure: AS-B is dialyzed against 20 mM Bis-Tris, pH 6.5, 150 mM NaCl, 0.5 mM EDTA, and 2 mM dithiothreitol, crystals are grown by hanging drop vapor diffusion at 4°C, AS-B solution is adjusted to 6.5 mg/ml and contains 10 mM MgCl2, 5 mM glutamine, and 10 mM AMP, 0.01 ml of protein solution are mixed with 0.01 ml precipitant solution containing 14% polyethylene glycol 8000 and 50 mM HEPES, pH 7.0, these droplets are suspended against wells containing 15% polyethylene glycol 8000 and 50 mM HEPES, pH 7.0, crystals diffract to 2.0 A
Names used: AS-B; Asparagine synthetase B

Boehlein, S.K.; Nakatsu, T.; Hiratake, J.; Thirumoorty, R.; Stewart, J.D.; Richards, N.G.J.; Schuster, S.M. Characterization of inhibitors acting at the synthetase site of Escherichia coli asparagine synthetase B (2001), Biochemistry, 40, 11168-11175.
Organisms: Escherichia coli
Natural substrates and products: ATP + L-aspartate + L-glutamine -> AMP + diphosphate + L-asparagine + L-glutamate; ATP + L-aspartate + NH3 -> AMP + diphosphate + L-asparagine (asparagine biosynthesis proceeds by initial reaction of aspartate and ATP to yield a beta-aspartyl-AMP intermediate, in the presence of glutamine, ammonia released in the N-terminal active site reacts with beta-aspartyl-AMP to yield asparagine and AMP); L-glutamine -> L-glutamate + NH3
Substrates and products: ATP + cysteine sulfinic acid -> AMP + diphosphate + cysteine sulfinic acid
Inhibitors (-): adenylated sulfoximine (0.005 mM, 65% inhibition, dead-end complex with AS-B)
Cloning: overexpression in Escherichia col
Names used: AS-B; Asparagine synthetase B

Osuna, D.; Galvez, G.; Pineda, M.; Aguilar, M. RT-PCR cloning, characterization and mRNA expression analysis of a cDNA encoding a type II asparagine synthetase in common bean (1999), Biochim. Biophys. Acta, 1445, 75-85.
Organisms: Phaseolus vulgaris
Natural substrates and products: ATP + L-aspartate + L-glutamine -> AMP + diphosphate + L-asparagine + L-glutamate
Subunits: x * 65810, deduced from nucleotide sequence
Molecular weight: 65810 Da (x * 65810, deduced from nucleotide sequence)
pI: 6.4 (deduced from amino acid sequence)
Cloning: cloning of cDNA
Names used: PVAS2; type II asparagine synthetase

Moller, M.G.; Taylor, C.; Rasmussen, S.K.; Holm, P.B. Molecular cloning and characterization of two genes encoding asparagine synthetase in barley (Hordeum vulgare L.) (2003), Biochim. Biophys. Acta, 1628, 123-132.
Organisms: Hordeum vulgare
Protein: AS2 (Q84LA5), Q93XP9 (AS2 (Q84LA5): cv. Alexis, HvAS2, two AS genes: HvAS1 and HvAS2; Q93XP9: cv. Alexis, HvAS1, two AS genes: HvAS1 and HvAS2)
Natural substrates and products: under normal growth conditions HvAS1 gene seems to be important in roots where nitrogen is assimilated into asparagine for long-distance transport within the plant; under normal growth conditions HvAS2 acts as a housekeeping gene in the leaves
Substrates and products: ATP + L-aspartate + L-glutamine -> AMP + diphosphate + L-asparagine + L-glutamate
Source tissue: leaf (expression of HvAS1, higher mRNA levels in younger leaves than in older leaves, induced by dark treatment, induction seems to require a dramatic change in the C/N ratio since no diurnal variation is observed and up-regulation of transcription only occurs after 10 h of darkness); leaf (expression of HvAS2); expression pattern, dark treatment of plants increases expression of HvAS1; expression pattern, no expression of HvAS2 in roots; root (low-level expression of HvAS1, unaffected by light); stem (expression of HvAS1); stem (expression of HvAS2)
Post-translational modification: no posttranslational regulation of HvAS1
Subunits: x * 65200, HvAS2, amino acid sequence calculation; x * 65500, amino acid sequence calculation, x * 65000, Western blot analysis, HvAS1
Molecular weight: 65000 Da (x * 65500, amino acid sequence calculation, x * 65000, Western blot analysis, HvAS1); 65200 Da (x * 65200, HvAS2, amino acid sequence calculation); 65500 Da (x * 65500, amino acid sequence calculation, x * 65000, Western blot analysis, HvAS1)
pI: 5.92 (HvAS2, theoretical pI); 6.14 (HvAS1, theoretical pI)
Cloning: HvAS1, from leaves, located to the long arm of chromosome 5, sequencing; HvAS2, from leaves, located to the short arm of chromosome 3, sequencing
Names used: AS; HvAS1 protein (Hordeum vulgare); HvAS2 protein (Hordeum vulgare)

Yamagata, H.; Nakajima, A.; Bowler, C.; Iwasaki, T. Molecular cloning and characterization of a cDNA encoding asparagine synthetase from soybean (Glycine max L.) cell cultures (1998), Biosci. Biotechnol. Biochem., 62, 148-150.
Organisms: Glycine max
Protein: cv. Corsoy
Natural substrates and products: major biosynthetic pathway for asparagine, AS gene expression is down-regulated by light
Substrates and products: ATP + L-aspartate + L-glutamine -> AMP + diphosphate + L-asparagine + L-glutamate (transfers the amide group of Gln to Asp)
Source tissue: cell culture (SB-P, dark-adapted); root (much lower expression levels than in shoots of etiolated plants, light treatment decreases expression levels); shoot (the gene for AS is predominantly expressed in shoots as compared to roots of etiolated plants, light treatment decreases expression levels)
Subunits: x * 65230, sequence calculation
Molecular weight: 65230 Da (x * 65230, sequence calculation)
Cloning: cDNA, from cell culture SB-P, sequencing
Names used: AS

Dubbers, A.; Wurthwein, G.; Muller, H.J.; Schulze-Westhoff, P.; Winkelhorst, M.; Kurzknabe, E.; Lanvers, C.; Pieters, R.; Kaspers, G.J.L.; Creutzic, U.; Ritter, J.; Boos, J. Asparagine synthetase activity in paediatric acute leukaemias: AML-M5 subtype shows lowest activity (2000), Br. J. Haematol., 109, 427-429.
Organisms: Homo sapiens
Natural substrates and products: ATP + L-aspartate + L-glutamine -> AMP + diphosphate + L-asparagine + L-glutamate
Names used: AS; Asparagine synthetase

Romagni, J.G.; Dayan, F.E. Measuring asparagine synthetase activity in crude plant extracts (2000), J. Agric. Food Chem., 48, 1692-1696.
Organisms: Glycine max, Lupinus albus, Pisum sativum
Protein: Merr. v. DP3588 [Glycine max]; v. Victoria [Lupinus albus]; v. Little Marvel, dark-grown [Pisum sativum]
Natural substrates and products: primary enzyme responsible for asparagine synthesis [Pisum sativum, Glycine max, Lupinus albus]
Substrates and products: ATP + L-aspartate + L-glutamine -> AMP + diphosphate + L-asparagine + L-glutamate (ATP-dependent, the amine group of Gln is transferred directly to Asp) [Pisum sativum, Glycine max]; ATP + L-aspartate + L-glutamine -> AMP + diphosphate + L-asparagine + L-glutamate (ATP-dependent, the amine group of Gln is transferred directly to Asp, maximum activity with 1 mM Gln and 3-10 mM ATP in the assay) [Lupinus albus]
Activators (+): glycerol (required for optimum activity) [Pisum sativum, Glycine max, Lupinus albus]; 1 mM aminooxyacetic acid increases AS activity in crude extract by inhibiting various aminotransferases and preventing the assimilation of aspartate into the TCA cycle [Pisum sativum]
Inhibitors (-): L-asparagine (product inhibition) [Lupinus albus]
Source tissue: cotyledon (etiolated) [Glycine max, Lupinus albus]; leaf (first leaves, etiolated) [Pisum sativum]
pH optimum: 7.5 (assay at) [Pisum sativum, Glycine max, Lupinus albus]
Temperature optimum: 25 °C (assay at) [Pisum sativum, Glycine max, Lupinus albus]
Stability: unstable enzyme, 20-25% v/v glycerol and 65-70 mM 2-mercaptoethanol stabilize during storage at low temperatures [Pisum sativum, Glycine max, Lupinus albus]
Storage: -25°C, semicrude extract, 9-10 days, 50% loss of activity [Lupinus albus]; -80°C, semicrude extract, over 3 weeks, 30% loss of activity [Lupinus albus]
Names used: AS [Pisum sativum, Glycine max, Lupinus albus]

Yoshida, K.I.; Fujita, Y.; Ehrlich, S.D. Three asparagine synthetase genes of Bacillus subtilis (1999), J. Bacteriol., 181, 6081-6091.
Organisms: Bacillus subtilis, Bacillus subtilis 168
Protein: three glutamine-dependent AsnB-type asparagine snythetase genes: asnB, asnH and asnO, formerly yisO [Bacillus subtilis, Bacillus subtilis 168]
Natural substrates and products: physiological roles for asnB in vegetative cells and for asnO in sporulating cells, asnB may be the main gene involved in asparagine biosynthesis [Bacillus subtilis, Bacillus subtilis 168]
Substrates and products: ATP + L-aspartate + L-glutamine -> AMP + diphosphate + L-asparagine + L-glutamate [Bacillus subtilis, Bacillus subtilis 168]
Source tissue: the three asparagine synthetase genes asnB, asnH and asnO are differentially expressed during cell growth, expression pattern [Bacillus subtilis]
Variants: various mutant strains, deletion of asnO or asnH, singly or in combination, has no effect on growth rates in media with or without asparagine, deletion of asnB leads to a slow-growth phenotype, even in the presence of asparagine, strains lacking asnO cannot sporulate [Bacillus subtilis]
Cloning: three asparagine snythetase genes asnB, asnH and asnO, expression in Bacillus subtilis and in Escherichia coli ME6279, sequencing, genetic organization [Bacillus subtilis]

Schnizer, H.G.; Boehlein, S.K.; Stewart, J.D.; Richards, N.G.J.; Schuster, S.M. alpha-Glutamyl thioester intermediate in glutaminase reaction catalyzed by Escherichia coli asparagine synthetase B (2002), Methods Enzymol., 354, 260-271.
Organisms: Escherichia coli
Natural substrates and products: ATP + L-aspartate + L-glutamine -> AMP + diphosphate + L-asparagine + L-glutamate; ATP + L-aspartate + NH3 -> AMP + diphosphate + L-asparagine (asparagine biosynthesis proceeds by initial reaction of aspartate and ATP to yield a beta-aspartyl-AMP intermediate, in the presence of glutamine, ammonia released in the N-terminal active site reacts with beta-aspartyl-AMP to yield asparagine and AMP); L-glutamine -> L-glutamate + NH3
Names used: AS-B; Asparagine synthetase B

Kawachi, T.; Sueyoshi, K.; Nakajima, A.; Yamagata, H.; Sugimoto, T.; Oji, Y. Expression of asparagine synthetase in rice (Oryza sativa) roots in response to nitrogen (2002), Physiol. Plant., 114, 41-46.
Organisms: Oryza sativa
Natural substrates and products: glutamine or glutamine-derived metabolites regulate AS expression in roots
Activators (+): AS expression in roots is induced by NH4+ or glutamine, but not by nitrate, glutamate, aspartate and asparagine
Inhibitors (-): methionine sulfoximine completely inhibits the NH4+-induced accumulation of AS protein, but not the glutamine-induced accumulation
Source tissue: root
Names used: AS

Nakano, K.; Suzuki, T.; Hayakawa, T.; Yamaya, T. Organ and cellular localization of asparagine synthetase in rice plants (2000), Plant Cell Physiol., 41, 874-880.
Organisms: Oryza sativa
Protein: cv. Sasanishiki
Natural substrates and products: nitrogen metabolism, asparagine synthesis
Substrates and products: ATP + L-aspartate + L-glutamine -> AMP + diphosphate + L-asparagine + L-glutamate
Source tissue: caryopsis (high content of AS in grains in the middle stage of ripening, in vascular tissues); leaf (high content of AS in leaf sheath at the second position from the fully expanded top leaf, the contents gradually decreases in leaf sheaths as a function of increasing age, in vascular tissues); organ and cellular localization; spikelet (during the ripening of the spikelets AS contents increases during the first 21 days after flowering, then declines rapidly)
Subunits: x * 66000, SDS-PAGE
Molecular weight: 66000 Da (x * 66000, SDS-PAGE)
Cloning: a fusion protein consisting of the 42 kDa N-terminal region of AS and a 17 kDa tagged-region from pET32a(+) expression plasmid, expression in Escherichia coli
Purification: recombinant fusion protein consisting of the 42 kDa N-terminal region of AS and a 17 kDa tagged-region from pET32a(+) expression plasmid

Romagni, J.G.; Duke, S.O.; Dayan, F.E. Inhibition of plant asparagine synthetase by monoterpene cineoles (2000), Plant Physiol., 123, 725-732.
Organisms: Lactuca sativa
Natural substrates and products: ATP + L-aspartate + L-glutamine -> AMP + diphosphate + L-asparagine + L-glutamate
Inhibitors (-): 1-methyl-4-(1-methylethyl)-7-oxabicyclo[2.2.1]heptane (trivial name 1,4-cineole, almost complete inhibition above 1 mM); cis-2-hydroxy-1,4-cineole (0.00003 mM, 50% inhibition); trans-2-hydroxy-1,4-cineole (0.01 mM, 50% inhibition)
Names used: AS; Asparagine synthetase

Osuna, D.; Galvez-Valdivieso, G.; Piedras, P.; Pineda, M.; Aguilar, M. Cloning, characterization and mRNA expression analysis of PVAS1, a type I asparagine synthetase gene from Phaseolus vulgaris (2001), Planta, 213, 402-410.
Organisms: Phaseolus vulgaris
Protein: as1 (Q9SM55) (cv. Great Northern)
Substrates and products: ATP + L-aspartate + L-glutamine -> AMP + diphosphate + L-asparagine + L-glutamate
Source tissue: expression pattern of PVAS1, not expressed in nodules, not repressed by light; root; seed
Subunits: x * 65265, sequence calculation
Molecular weight: 65265 Da (x * 65265, sequence calculation)
pI: 6.3-6.8 (sequence calculation)
Cloning: PVAS1 gene, sequencing, expression in Escherichia coli
Names used: AS; PVAS1 protein (Phaseolus vulgaris); type I asparagine synthetase